Fibrinogen C domain containing
Organism: Homo sapiens
Source: HGNC, mainclass

Members (21):
ANGPT1, ANGPT2, ANGPT4, ANGPTL1, ANGPTL2, ANGPTL3, ANGPTL4, ANGPTL5, ANGPTL6, ANGPTL7, FCN1, FCN2, FCN3, FGA, FGB, FGG, FGL1, FGL2, FIBCD1, ITLN2, MFAP4